MNXR161001: Phospholipase A2 (18:1(9Z)/18:3(6Z,9Z,12Z)) (phosphatidylethanolamine)

Reaction: Phosphatidylethanolamine(18:1(9Z)/18:3(6Z,9Z,12Z)) + H2O = (6Z,9Z,12Z)-octadecatrienoate + 1-Oleoylglycerophosphoethanolamine (Delta 9)
Not balanced or not checked.

The same reaction in each source database:
- BiGG PLA2PE_OLE_GLNA_c (Phospholipase A2 (18:1(9Z)/18:3(6Z,9Z,12Z)) (phosphatidylethanolamine)): H+ + Gamma-linolenic acid + 1-Acyl-sn-glycero-3-phosphoethanolamine (n-C18:1) = H2O H2O + Phosphatidylethanolamine(18:1(9Z)/18:3(6Z,9Z,12Z))
